Rap1 and glycolytic/TCA cycle reaction
Machine learning for regulatory analysis and transcription factor target prediction in yeast. Dustin T. Holloway, et al. Syst Synth Biol. 2007 Mar;1(1):25-46. PMC2533145, F10

Rap1 and glycolytic/TCA cycle reaction. Glycolysis leading to acetate and ethanol are shown. The gray box on the left contains a pathway overview of glycolysis, fermentation and the TCA cycle, where red connections are known and yellow are predicted. Rap1 can be seen to regulate key control points in glycolysis and the TCA cycle. Pathway map generated taken from the Pathway Tool Omics Viewer at SGD (Christie et al. )

Text mining of the figure suggests these Homo sapiens genes: TPI1, ENO1, ENO2, ADH4, ADH6
